Nfatc2ip (MGI:MGI:1329015)
Organism: Mus musculus
Type: Gene Ontology causal activity model

Annotated activities:
- Nfatc2ip acts causally upstream of or within positive regulation of transcription by RNA polymerase II (input Egr3) [PMID 10755616]
- Nfatc2ip acts causally upstream of or within positive regulation of transcription by RNA polymerase II [PMID 8943202]
- Nfatc2ip acts causally upstream of or within cytokine production [PMID 15790681]
- Nfatc2ip has protein binding; input Nfatc2 [PMID 8943202]
Other statements:
- Nfatc2ip (located in nucleus) [PMID 8943202]